MNXR160168: Oxygen evolving complex (step 4)

Reaction: PMF [side 1] + PSII reaction center P680 [side 2] + Fourth oxidation state of the cluster of manganese atoms in the Photosystem II [side 2] = PMF [side 2] + Positive charged reaction centre of the Photosystem II [side 2] + Third oxidation state of the cluster of manganese atoms in the Photosystem II [side 2]
Not balanced or not checked. Transport between compartments.
Compounds:
- PMF (MNXM01; mnx:PMF), H, charge 1, SMILES [H+]
- PSII reaction center P680 (MNXM1093508; biggM:p680)
- Fourth oxidation state of the cluster of manganese atoms in the Photosystem II (MNXM1094107; biggM:s4)
- Positive charged reaction centre of the Photosystem II (MNXM1093510; biggM:p680p)
- Third oxidation state of the cluster of manganese atoms in the Photosystem II (MNXM1094106; biggM:s3)

The same reaction in each source database:
- BiGG OECd (Oxygen evolving complex (step 4)): H+ [lysosome] + PSII reaction center P680 [u] + Fourth oxidation state of the cluster of manganese atoms in the Photosystem II [u] = Positive charged reaction centre of the Photosystem II [u] + Third oxidation state of the cluster of manganese atoms in the Photosystem II [u]
